C1z-C8y:C1b-*:C2y+C5x+N1a-C8y+C8y+N1a; N2b-N1b:*-*:C1b+C2y-C1b+C8y
KEGG reaction class RC03532 (atom-type changes at the reaction centre, the different atoms and the matched atoms)

Substrate-product pairs:
  5-Amino-6-(1-D-ribitylamino)uracil / 5-Amino-5-(4-hydroxybenzyl)-6-(D-ribitylimino)-5,6-dihydrouracil

Reactions:
  5-Amino-6-(1-D-ribitylamino)uracil + L-Tyrosine + S-Adenosyl-L-methionine <=> 5-Amino-5-(4-hydroxybenzyl)-6-(D-ribitylimino)-5,6-dihydrouracil + Iminoglycine + L-Methionine + 5'-Deoxyadenosine (R12161)

Pathways:
  Methane metabolism (rn00680)
  Metabolic pathways (rn01100)
  Microbial metabolism in diverse environments (rn01120)
  Biosynthesis of cofactors (rn01240)

Orthologs:
  FO synthase [EC:2.5.1.147 4.3.1.32] (K11779)
  5-amino-6-(D-ribitylamino)uracil---L-tyrosine 4-hydroxyphenyl transferase [EC:2.5.1.147] (K11781)
